LINC01692 (Homo sapiens): relations recorded in Comparative Toxicogenomics Database

LINC01692 is affected by 4,4'-sulfonyldiphenol [PMID 31601247].